Functional roles, each with the reactions it catalyses.

Enoyl-[acyl-carrier-protein] reductase [NADH] (EC 1.3.1.9)
  rxn05322: NAD + Butyryl-ACP <=> NADH + 2 H+ + But-2-enoyl-[acyl-carrier protein]
  rxn05323: NAD + Myristoyl-ACP <=> NADH + 2 H+ + (2E)-Tetradecenoyl-[acp]
  rxn05324: NAD + Dodecanoyl-ACP <=> NADH + 2 H+ + (2E)-Dodecenoyl-[acp]
  rxn05325: NAD + Octanoyl-ACP <=> NADH + H+ + (2E)-Octenoyl-[acp]
  rxn05326: NAD + Hexanoyl-ACP <=> NADH + H+ + (2E)-Hexenoyl-[acp]
  rxn05327: NAD + Decanoyl-ACP <=> NADH + 2 H+ + (2E)-Decenoyl-[acp]
  rxn05328: NAD + hexadecanoyl-acp <=> NADH + H+ + (2E)-Hexadecenoyl-[acp]
  rxn05433: NADH + H+ + 4-methyl-trans-hex-2-enoyl-ACP <=> NAD + 4-methyl-hexanoyl-ACP
  rxn05434: NADH + H+ + 6-methyl-trans-oct-2-enoyl-ACP <=> NAD + 6-methyl-octanoyl-ACP
  rxn05435: NADH + H+ + 8-methyl-trans-dec-2-enoyl-ACP <=> NAD + 8-methyl-decanoyl-ACP
  rxn05436: NADH + H+ + 10-methyl-trans-dodec-2-enoyl-ACP <=> NAD + 10-methyl-dodecanoyl-ACP
  rxn05437: NADH + H+ + 12-methyl-trans-tetra-dec-2-enoyl-ACP <=> NAD + 12-methyl-tetra-decanoyl-ACP
  rxn05438: NADH + H+ + 14-methyl-trans-hexa-dec-2-enoyl-ACP <=> NAD + 14-methyl-hexa-decanoyl-ACP
  rxn05439: NADH + H+ + 5-methyl-trans-hex-2-enoyl-ACP <=> NAD + 5-methyl-hexanoyl-ACP
  rxn05440: NADH + H+ + 7-methyl-trans-oct-2-enoyl-ACP <=> NAD + 7-methyl-octanoyl-ACP
  rxn05441: NADH + H+ + 9-methyl-trans-dec-2-enoyl-ACP <=> NAD + 9-methyl-decanoyl-ACP
  rxn05442: NADH + H+ + 11-methyl-trans-dodec-2-enoyl-ACP <=> NAD + 11-methyl-dodecanoyl-ACP
  rxn05443: NADH + H+ + 13-methyl-trans-tetra-dec-2-enoyl-ACP <=> NAD + 13-methyl-tetra-decanoyl-ACP
  rxn05444: NADH + H+ + 15-methyl-trans-hexa-dec-2-enoyl-ACP <=> NAD + 15-methyl-hexa-decanoyl-ACP
  rxn05445: NADH + H+ + 4-methyl-trans-pent-2-enoyl-ACP <=> NAD + 4-methyl-pentanoyl-ACP
  rxn05446: NADH + H+ + 6-methyl-trans-hept-2-enoyl-ACP <=> NAD + 6-methyl-heptanoyl-ACP
  rxn05447: NADH + H+ + 8-methyl-trans-non-2-enoyl-ACP <=> NAD + 8-methyl-nonanoyl-ACP
  rxn05448: NADH + H+ + 10-methyl-trans-undec-2-enoyl-ACP <=> NAD + 10-methyl-undecanoyl-ACP
  rxn05449: NADH + H+ + 12-methyl-trans-tridec-2-enoyl-ACP <=> NAD + 12-methyl-tridecanoyl-ACP
  rxn05450: NADH + H+ + 14-methyl-trans-pentadec-2-enoyl-ACP <=> NAD + 14-methyl-pentadecanoyl-ACP
  rxn05464: NADH + H+ + trans-Octodec-2-enoyl-ACP <=> NAD + Octodecanoyl-ACP
  rxn07579: NADH + (2E)-Octadecenoyl-[acp] <=> NAD + Stearoyl-[acyl-carrier protein]
(3R)-hydroxymyristoyl-[acyl carrier protein] dehydratase (EC 4.2.1.-)
  rxn05329: (R)-3-Hydroxybutanoyl-[acyl-carrier protein] <=> H2O + But-2-enoyl-[acyl-carrier protein]
  rxn05330: D-3-Hydroxyhexanoyl-[acp] <=> H2O + (2E)-Hexenoyl-[acp]
  rxn05331: D-3-Hydroxydodecanoyl-[acp] <=> H2O + (2E)-Dodecenoyl-[acp]
  rxn05332: 2 H+ + R-3-hydroxypalmitoyl-acyl-carrierprotein- <=> H2O + (2E)-Hexadecenoyl-[acp]
  rxn05333: (R)-3-Hydroxydecanoyl-[acyl-carrier protein] <=> H2O + H+ + (2E)-Decenoyl-[acp]
  rxn05334: (R)-3-Hydroxyoctanoyl-[acyl-carrier protein] <=> H2O + (2E)-Octenoyl-[acp]
  rxn05335: HMA <=> H2O + (2E)-Tetradecenoyl-[acp]
  rxn05361: 4-methyl-3-hydroxy-hexanoyl-ACP <=> H2O + 4-methyl-trans-hex-2-enoyl-ACP
  rxn05365: 6-methyl-3-hydroxy-octanoyl-ACP <=> H2O + 6-methyl-trans-oct-2-enoyl-ACP
  rxn05369: 8-methyl-3-hydroxy-decanoyl-ACP <=> H2O + 8-methyl-trans-dec-2-enoyl-ACP
  rxn05373: 10-methyl-3-hydroxy-dodecanoyl-ACP <=> H2O + 10-methyl-trans-dodec-2-enoyl-ACP
  rxn05377: 12-methyl-3-hydroxy-tetra-decanoyl-ACP <=> H2O + 12-methyl-trans-tetra-dec-2-enoyl-ACP
  rxn05381: 14-methyl-3-hydroxy-hexa-decanoyl-ACP <=> H2O + 14-methyl-trans-hexa-dec-2-enoyl-ACP
  rxn05386: 5-methyl-3-hydroxy-hexanoyl-ACP <=> H2O + 5-methyl-trans-hex-2-enoyl-ACP
  rxn05390: 7-methyl-3-hydroxy-octanoyl-ACP <=> H2O + 7-methyl-trans-oct-2-enoyl-ACP
  rxn05394: 9-methyl-3-hydroxy-decanoyl-ACP <=> H2O + 9-methyl-trans-dec-2-enoyl-ACP
  rxn05398: 11-methyl-3-hydroxy-dodecanoyl-ACP <=> H2O + 11-methyl-trans-dodec-2-enoyl-ACP
  rxn05402: 13-methyl-3-hydroxy-tetra-decanoyl-ACP <=> H2O + 13-methyl-trans-tetra-dec-2-enoyl-ACP
  rxn05406: 15-methyl-3-hydroxy-hexa-decanoyl-ACP <=> H2O + 15-methyl-trans-hexa-dec-2-enoyl-ACP
  rxn05411: 4-methyl-3-hydroxy-pentanoyl-ACP <=> H2O + 4-methyl-trans-pent-2-enoyl-ACP
  rxn05415: 6-methyl-3-hydroxy-heptanoyl-ACP <=> H2O + 6-methyl-trans-hept-2-enoyl-ACP
  rxn05419: 8-methyl-3-hydroxy-nonanoyl-ACP <=> H2O + 8-methyl-trans-non-2-enoyl-ACP
  rxn05423: 10-methyl-3-hydroxy-undecanoyl-ACP <=> H2O + 10-methyl-trans-undec-2-enoyl-ACP
  rxn05427: 12-methyl-3-hydroxy-tridecanoyl-ACP <=> H2O + 12-methyl-trans-tridec-2-enoyl-ACP
  rxn05431: 14-methyl-3-hydroxy-pentadecanoyl-ACP <=> H2O + 14-methyl-trans-pentadec-2-enoyl-ACP
  rxn05462: 3-Hydroxyoctodecanoyl-ACP <=> H2O + trans-Octodec-2-enoyl-ACP
3-hydroxydecanoyl-[acyl-carrier-protein] dehydratase (EC 4.2.1.60)
  rxn05329: (R)-3-Hydroxybutanoyl-[acyl-carrier protein] <=> H2O + But-2-enoyl-[acyl-carrier protein]
  rxn05330: D-3-Hydroxyhexanoyl-[acp] <=> H2O + (2E)-Hexenoyl-[acp]
  rxn05331: D-3-Hydroxydodecanoyl-[acp] <=> H2O + (2E)-Dodecenoyl-[acp]
  rxn05332: 2 H+ + R-3-hydroxypalmitoyl-acyl-carrierprotein- <=> H2O + (2E)-Hexadecenoyl-[acp]
  rxn05333: (R)-3-Hydroxydecanoyl-[acyl-carrier protein] <=> H2O + H+ + (2E)-Decenoyl-[acp]
  rxn05334: (R)-3-Hydroxyoctanoyl-[acyl-carrier protein] <=> H2O + (2E)-Octenoyl-[acp]
  rxn05335: HMA <=> H2O + (2E)-Tetradecenoyl-[acp]
3-oxoacyl-[acyl-carrier protein] reductase (EC 1.1.1.100)
  rxn05336: NADP + 2 H+ + R-3-hydroxypalmitoyl-acyl-carrierprotein- <=> NADPH + 3-oxohexadecanoyl-acp
  rxn05337: NADP + D-3-Hydroxyhexanoyl-[acp] <=> NADPH + 3-Oxohexanoyl-[acp]
  rxn05338: NADP + (R)-3-Hydroxydecanoyl-[acyl-carrier protein] <=> NADPH + H+ + 3-oxodecanoyl-acp
  rxn05339: NADP + (R)-3-Hydroxybutanoyl-[acyl-carrier protein] <=> NADPH + Acetoacetyl-ACP
  rxn05340: NADP + D-3-Hydroxydodecanoyl-[acp] <=> NADPH + 3-oxododecanoyl-acp
  rxn05341: NADP + (R)-3-Hydroxyoctanoyl-[acyl-carrier protein] <=> NADPH + H+ + 3-oxooctanoyl-acp
  rxn05342: NADP + HMA <=> NADPH + 3-oxotetradecanoyl-acp
  rxn05360: NADPH + H+ + 4-methyl-3-oxo-hexanoyl-ACP <=> NADP + 4-methyl-3-hydroxy-hexanoyl-ACP
  rxn05364: NADPH + H+ + 6-methyl-3-oxo-octanoyl-ACP <=> NADP + 6-methyl-3-hydroxy-octanoyl-ACP
  rxn05368: NADPH + H+ + 8-methyl-3-oxo-decanoyl-ACP <=> NADP + 8-methyl-3-hydroxy-decanoyl-ACP
  rxn05372: NADPH + H+ + 10-methyl-3-oxo-dodecanoyl-ACP <=> NADP + 10-methyl-3-hydroxy-dodecanoyl-ACP
  rxn05376: NADPH + H+ + 12-methyl-3-oxo-tetra-decanoyl-ACP <=> NADP + 12-methyl-3-hydroxy-tetra-decanoyl-ACP
  rxn05380: NADPH + H+ + 14-methyl-3-oxo-hexa-decanoyl-ACP <=> NADP + 14-methyl-3-hydroxy-hexa-decanoyl-ACP
  rxn05385: NADPH + H+ + 5-methyl-3-oxo-hexanoyl-ACP <=> NADP + 5-methyl-3-hydroxy-hexanoyl-ACP
  rxn05389: NADPH + H+ + 7-methyl-3-oxo-octanoyl-ACP <=> NADP + 7-methyl-3-hydroxy-octanoyl-ACP
  rxn05393: NADPH + H+ + 9-methyl-3-oxo-decanoyl-ACP <=> NADP + 9-methyl-3-hydroxy-decanoyl-ACP
  rxn05397: NADPH + H+ + 11-methyl-3-oxo-dodecanoyl-ACP <=> NADP + 11-methyl-3-hydroxy-dodecanoyl-ACP
  rxn05401: NADPH + H+ + 13-methyl-3-oxo-tetra-decanoyl-ACP <=> NADP + 13-methyl-3-hydroxy-tetra-decanoyl-ACP
  rxn05405: NADPH + H+ + 15-methyl-3-oxo-hexa-decanoyl-ACP <=> NADP + 15-methyl-3-hydroxy-hexa-decanoyl-ACP
  rxn05410: NADPH + H+ + 4-methyl-3-oxo-pentanoyl-ACP <=> NADP + 4-methyl-3-hydroxy-pentanoyl-ACP
  rxn05414: NADPH + H+ + 6-methyl-3-oxo-heptanoyl-ACP <=> NADP + 6-methyl-3-hydroxy-heptanoyl-ACP
  rxn05418: NADPH + H+ + 8-methyl-3-oxo-nonanoyl-ACP <=> NADP + 8-methyl-3-hydroxy-nonanoyl-ACP
  rxn05422: NADPH + H+ + 10-methyl-3-oxo-undecanoyl-ACP <=> NADP + 10-methyl-3-hydroxy-undecanoyl-ACP
  rxn05426: NADPH + H+ + 12-methyl-3-oxo-tridecanoyl-ACP <=> NADP + 12-methyl-3-hydroxy-tridecanoyl-ACP
  rxn05430: NADPH + H+ + 14-methyl-3-oxo-pentadecanoyl-ACP <=> NADP + 14-methyl-3-hydroxy-pentadecanoyl-ACP
  rxn05461: NADPH + H+ + 3-Oxooctodecanoyl-ACP <=> NADP + 3-Hydroxyoctodecanoyl-ACP
3-oxoacyl-[acyl-carrier-protein] synthase, KASII (EC 2.3.1.41)
  rxn05343: Octanoyl-ACP + Malonyl-acyl-carrierprotein- <=> CO2 + 3-oxodecanoyl-acp + ACP
  rxn05344: Myristoyl-ACP + Malonyl-acyl-carrierprotein- <=> CO2 + 3-oxohexadecanoyl-acp + ACP
  rxn05345: Dodecanoyl-ACP + Malonyl-acyl-carrierprotein- <=> CO2 + 3-oxotetradecanoyl-acp + ACP
  rxn05346: Butyryl-ACP + Malonyl-acyl-carrierprotein- <=> CO2 + 3-Oxohexanoyl-[acp] + ACP
  rxn05347: Malonyl-acyl-carrierprotein- + Acetyl-ACP <=> CO2 + Acetoacetyl-ACP + ACP
  rxn05348: Decanoyl-ACP + Malonyl-acyl-carrierprotein- <=> CO2 + 3-oxododecanoyl-acp + ACP
  rxn05349: Acetyl-CoA + ACP <=> CoA + Acetyl-ACP
  rxn05350: H+ + Hexanoyl-ACP + Malonyl-acyl-carrierprotein- <=> CO2 + 3-oxooctanoyl-acp + ACP
  rxn05359: Malonyl-acyl-carrierprotein- + 2-methylbutyryl-ACP <=> CO2 + ACP + 4-methyl-3-oxo-hexanoyl-ACP
  rxn05363: Malonyl-acyl-carrierprotein- + 4-methyl-hexanoyl-ACP <=> CO2 + ACP + 6-methyl-3-oxo-octanoyl-ACP
  rxn05367: Malonyl-acyl-carrierprotein- + 6-methyl-octanoyl-ACP <=> CO2 + ACP + 8-methyl-3-oxo-decanoyl-ACP
  rxn05371: Malonyl-acyl-carrierprotein- + 8-methyl-decanoyl-ACP <=> CO2 + ACP + 10-methyl-3-oxo-dodecanoyl-ACP
  rxn05375: Malonyl-acyl-carrierprotein- + 10-methyl-dodecanoyl-ACP <=> CO2 + ACP + 12-methyl-3-oxo-tetra-decanoyl-ACP
  rxn05379: Malonyl-acyl-carrierprotein- + 12-methyl-tetra-decanoyl-ACP <=> CO2 + ACP + 14-methyl-3-oxo-hexa-decanoyl-ACP
  rxn05384: Malonyl-acyl-carrierprotein- + isovaleryl-ACP <=> CO2 + ACP + 5-methyl-3-oxo-hexanoyl-ACP
  rxn05388: Malonyl-acyl-carrierprotein- + 5-methyl-hexanoyl-ACP <=> CO2 + ACP + 7-methyl-3-oxo-octanoyl-ACP
  rxn05392: Malonyl-acyl-carrierprotein- + 7-methyl-octanoyl-ACP <=> CO2 + ACP + 9-methyl-3-oxo-decanoyl-ACP
  rxn05396: Malonyl-acyl-carrierprotein- + 9-methyl-decanoyl-ACP <=> CO2 + ACP + 11-methyl-3-oxo-dodecanoyl-ACP
  rxn05400: Malonyl-acyl-carrierprotein- + 11-methyl-dodecanoyl-ACP <=> CO2 + ACP + 13-methyl-3-oxo-tetra-decanoyl-ACP
  rxn05404: Malonyl-acyl-carrierprotein- + 13-methyl-tetra-decanoyl-ACP <=> CO2 + ACP + 15-methyl-3-oxo-hexa-decanoyl-ACP
  rxn05409: Malonyl-acyl-carrierprotein- + isobutyryl-ACP <=> CO2 + ACP + 4-methyl-3-oxo-pentanoyl-ACP
  rxn05413: Malonyl-acyl-carrierprotein- + 4-methyl-pentanoyl-ACP <=> CO2 + ACP + 6-methyl-3-oxo-heptanoyl-ACP
  rxn05417: Malonyl-acyl-carrierprotein- + 6-methyl-heptanoyl-ACP <=> CO2 + ACP + 8-methyl-3-oxo-nonanoyl-ACP
  rxn05421: Malonyl-acyl-carrierprotein- + 8-methyl-nonanoyl-ACP <=> CO2 + ACP + 10-methyl-3-oxo-undecanoyl-ACP
  rxn05425: Malonyl-acyl-carrierprotein- + 10-methyl-undecanoyl-ACP <=> CO2 + ACP + 12-methyl-3-oxo-tridecanoyl-ACP
  rxn05429: Malonyl-acyl-carrierprotein- + 12-methyl-tridecanoyl-ACP <=> CO2 + ACP + 14-methyl-3-oxo-pentadecanoyl-ACP
  rxn05460: hexadecanoyl-acp + Malonyl-acyl-carrierprotein- <=> CO2 + ACP + 3-Oxooctodecanoyl-ACP
3-oxoacyl-[acyl-carrier-protein] synthase, KASIII (EC 2.3.1.41)
  rxn05343: Octanoyl-ACP + Malonyl-acyl-carrierprotein- <=> CO2 + 3-oxodecanoyl-acp + ACP
  rxn05344: Myristoyl-ACP + Malonyl-acyl-carrierprotein- <=> CO2 + 3-oxohexadecanoyl-acp + ACP
  rxn05345: Dodecanoyl-ACP + Malonyl-acyl-carrierprotein- <=> CO2 + 3-oxotetradecanoyl-acp + ACP
  rxn05346: Butyryl-ACP + Malonyl-acyl-carrierprotein- <=> CO2 + 3-Oxohexanoyl-[acp] + ACP
  rxn05347: Malonyl-acyl-carrierprotein- + Acetyl-ACP <=> CO2 + Acetoacetyl-ACP + ACP
  rxn05348: Decanoyl-ACP + Malonyl-acyl-carrierprotein- <=> CO2 + 3-oxododecanoyl-acp + ACP
  rxn05349: Acetyl-CoA + ACP <=> CoA + Acetyl-ACP
  rxn05350: H+ + Hexanoyl-ACP + Malonyl-acyl-carrierprotein- <=> CO2 + 3-oxooctanoyl-acp + ACP
  rxn05359: Malonyl-acyl-carrierprotein- + 2-methylbutyryl-ACP <=> CO2 + ACP + 4-methyl-3-oxo-hexanoyl-ACP
  rxn05363: Malonyl-acyl-carrierprotein- + 4-methyl-hexanoyl-ACP <=> CO2 + ACP + 6-methyl-3-oxo-octanoyl-ACP
  rxn05367: Malonyl-acyl-carrierprotein- + 6-methyl-octanoyl-ACP <=> CO2 + ACP + 8-methyl-3-oxo-decanoyl-ACP
  rxn05371: Malonyl-acyl-carrierprotein- + 8-methyl-decanoyl-ACP <=> CO2 + ACP + 10-methyl-3-oxo-dodecanoyl-ACP
  rxn05375: Malonyl-acyl-carrierprotein- + 10-methyl-dodecanoyl-ACP <=> CO2 + ACP + 12-methyl-3-oxo-tetra-decanoyl-ACP
  rxn05379: Malonyl-acyl-carrierprotein- + 12-methyl-tetra-decanoyl-ACP <=> CO2 + ACP + 14-methyl-3-oxo-hexa-decanoyl-ACP
  rxn05384: Malonyl-acyl-carrierprotein- + isovaleryl-ACP <=> CO2 + ACP + 5-methyl-3-oxo-hexanoyl-ACP
  rxn05388: Malonyl-acyl-carrierprotein- + 5-methyl-hexanoyl-ACP <=> CO2 + ACP + 7-methyl-3-oxo-octanoyl-ACP
  rxn05392: Malonyl-acyl-carrierprotein- + 7-methyl-octanoyl-ACP <=> CO2 + ACP + 9-methyl-3-oxo-decanoyl-ACP
  rxn05396: Malonyl-acyl-carrierprotein- + 9-methyl-decanoyl-ACP <=> CO2 + ACP + 11-methyl-3-oxo-dodecanoyl-ACP
  rxn05400: Malonyl-acyl-carrierprotein- + 11-methyl-dodecanoyl-ACP <=> CO2 + ACP + 13-methyl-3-oxo-tetra-decanoyl-ACP
  rxn05404: Malonyl-acyl-carrierprotein- + 13-methyl-tetra-decanoyl-ACP <=> CO2 + ACP + 15-methyl-3-oxo-hexa-decanoyl-ACP
  rxn05409: Malonyl-acyl-carrierprotein- + isobutyryl-ACP <=> CO2 + ACP + 4-methyl-3-oxo-pentanoyl-ACP
  rxn05413: Malonyl-acyl-carrierprotein- + 4-methyl-pentanoyl-ACP <=> CO2 + ACP + 6-methyl-3-oxo-heptanoyl-ACP
  rxn05417: Malonyl-acyl-carrierprotein- + 6-methyl-heptanoyl-ACP <=> CO2 + ACP + 8-methyl-3-oxo-nonanoyl-ACP
  rxn05421: Malonyl-acyl-carrierprotein- + 8-methyl-nonanoyl-ACP <=> CO2 + ACP + 10-methyl-3-oxo-undecanoyl-ACP
  rxn05425: Malonyl-acyl-carrierprotein- + 10-methyl-undecanoyl-ACP <=> CO2 + ACP + 12-methyl-3-oxo-tridecanoyl-ACP
  rxn05429: Malonyl-acyl-carrierprotein- + 12-methyl-tridecanoyl-ACP <=> CO2 + ACP + 14-methyl-3-oxo-pentadecanoyl-ACP
  rxn05460: hexadecanoyl-acp + Malonyl-acyl-carrierprotein- <=> CO2 + ACP + 3-Oxooctodecanoyl-ACP
3-oxoacyl-[acyl-carrier-protein] synthase, KASI (EC 2.3.1.41)
  rxn05343: Octanoyl-ACP + Malonyl-acyl-carrierprotein- <=> CO2 + 3-oxodecanoyl-acp + ACP
  rxn05344: Myristoyl-ACP + Malonyl-acyl-carrierprotein- <=> CO2 + 3-oxohexadecanoyl-acp + ACP
  rxn05345: Dodecanoyl-ACP + Malonyl-acyl-carrierprotein- <=> CO2 + 3-oxotetradecanoyl-acp + ACP
  rxn05346: Butyryl-ACP + Malonyl-acyl-carrierprotein- <=> CO2 + 3-Oxohexanoyl-[acp] + ACP
  rxn05347: Malonyl-acyl-carrierprotein- + Acetyl-ACP <=> CO2 + Acetoacetyl-ACP + ACP
  rxn05348: Decanoyl-ACP + Malonyl-acyl-carrierprotein- <=> CO2 + 3-oxododecanoyl-acp + ACP
  rxn05350: H+ + Hexanoyl-ACP + Malonyl-acyl-carrierprotein- <=> CO2 + 3-oxooctanoyl-acp + ACP
Enoyl-[acyl-carrier-protein] reductase [NADPH] (EC 1.3.1.10)
  rxn05351: NADP + Myristoyl-ACP <=> NADPH + 2 H+ + (2E)-Tetradecenoyl-[acp]
  rxn05352: NADP + Octanoyl-ACP <=> NADPH + H+ + (2E)-Octenoyl-[acp]
  rxn05353: NADP + Butyryl-ACP <=> NADPH + 2 H+ + But-2-enoyl-[acyl-carrier protein]
  rxn05354: NADP + hexadecanoyl-acp <=> NADPH + H+ + (2E)-Hexadecenoyl-[acp]
  rxn05355: NADP + Dodecanoyl-ACP <=> NADPH + 2 H+ + (2E)-Dodecenoyl-[acp]
  rxn05356: NADP + Decanoyl-ACP <=> NADPH + 2 H+ + (2E)-Decenoyl-[acp]
  rxn05357: NADP + Hexanoyl-ACP <=> NADPH + H+ + (2E)-Hexenoyl-[acp]
  rxn05362: NADPH + H+ + 4-methyl-trans-hex-2-enoyl-ACP <=> NADP + 4-methyl-hexanoyl-ACP
  rxn05366: NADPH + H+ + 6-methyl-trans-oct-2-enoyl-ACP <=> NADP + 6-methyl-octanoyl-ACP
  rxn05370: NADPH + H+ + 8-methyl-trans-dec-2-enoyl-ACP <=> NADP + 8-methyl-decanoyl-ACP
  rxn05374: NADPH + H+ + 10-methyl-trans-dodec-2-enoyl-ACP <=> NADP + 10-methyl-dodecanoyl-ACP
  rxn05378: NADPH + H+ + 12-methyl-trans-tetra-dec-2-enoyl-ACP <=> NADP + 12-methyl-tetra-decanoyl-ACP
  rxn05382: NADPH + H+ + 14-methyl-trans-hexa-dec-2-enoyl-ACP <=> NADP + 14-methyl-hexa-decanoyl-ACP
  rxn05387: NADPH + H+ + 5-methyl-trans-hex-2-enoyl-ACP <=> NADP + 5-methyl-hexanoyl-ACP
  rxn05391: NADPH + H+ + 7-methyl-trans-oct-2-enoyl-ACP <=> NADP + 7-methyl-octanoyl-ACP
  rxn05395: NADPH + H+ + 9-methyl-trans-dec-2-enoyl-ACP <=> NADP + 9-methyl-decanoyl-ACP
  rxn05399: NADPH + H+ + 11-methyl-trans-dodec-2-enoyl-ACP <=> NADP + 11-methyl-dodecanoyl-ACP
  rxn05403: NADPH + H+ + 13-methyl-trans-tetra-dec-2-enoyl-ACP <=> NADP + 13-methyl-tetra-decanoyl-ACP
  rxn05407: NADPH + H+ + 15-methyl-trans-hexa-dec-2-enoyl-ACP <=> NADP + 15-methyl-hexa-decanoyl-ACP
  rxn05412: NADPH + H+ + 4-methyl-trans-pent-2-enoyl-ACP <=> NADP + 4-methyl-pentanoyl-ACP
  rxn05416: NADPH + H+ + 6-methyl-trans-hept-2-enoyl-ACP <=> NADP + 6-methyl-heptanoyl-ACP
  rxn05420: NADPH + H+ + 8-methyl-trans-non-2-enoyl-ACP <=> NADP + 8-methyl-nonanoyl-ACP
  rxn05424: NADPH + H+ + 10-methyl-trans-undec-2-enoyl-ACP <=> NADP + 10-methyl-undecanoyl-ACP
  rxn05428: NADPH + H+ + 12-methyl-trans-tridec-2-enoyl-ACP <=> NADP + 12-methyl-tridecanoyl-ACP
  rxn05432: NADPH + H+ + 14-methyl-trans-pentadec-2-enoyl-ACP <=> NADP + 14-methyl-pentadecanoyl-ACP
  rxn05463: NADPH + H+ + trans-Octodec-2-enoyl-ACP <=> NADP + Octodecanoyl-ACP
Malonyl CoA-acyl carrier protein transacylase (EC 2.3.1.39)
  rxn05358: 2-Methylbutyryl-CoA + ACP <=> CoA + H+ + 2-methylbutyryl-ACP
  rxn05383: Isovaleryl-CoA + ACP <=> CoA + H+ + isovaleryl-ACP
  rxn05408: Isobutyryl-CoA + ACP <=> CoA + H+ + isobutyryl-ACP
  rxn05451: CoA + 2 H+ + 12-methyl-tetra-decanoyl-ACP <=> fa4coa + ACP
  rxn05452: CoA + 2 H+ + 14-methyl-hexa-decanoyl-ACP <=> fa12coa + ACP
  rxn05453: CoA + 2 H+ + 13-methyl-tetra-decanoyl-ACP <=> fa3coa + ACP
  rxn05454: CoA + 2 H+ + 15-methyl-hexa-decanoyl-ACP <=> fa11coa + ACP
  rxn05455: CoA + 2 H+ + 12-methyl-tridecanoyl-ACP <=> fa1coa + ACP
  rxn05456: CoA + 2 H+ + 14-methyl-pentadecanoyl-ACP <=> fa6coa + ACP
  rxn05457: CoA + Myristoyl-ACP <=> Myristoyl-CoA + ACP
  rxn05458: CoA + H+ + hexadecanoyl-acp <=> Palmitoyl-CoA + ACP
  rxn05459: CoA + H+ + Octodecanoyl-ACP <=> strcoa + ACP
  rxn05465: H+ + Malonyl-CoA + ACP <=> CoA + Malonyl-acyl-carrierprotein-
Acyl carrier protein phosphodiesterase (EC 3.1.4.14)
  rxn06022: H2O + ACP <=> 2 H+ + Phosphopantetheine + apo-ACP
Holo-[acyl-carrier protein] synthase (EC 2.7.8.7)
  rxn06023: CoA + apo-ACP <=> Adenosine 3-5-bisphosphate + ACP
Holo-[acyl-carrier protein] synthase, alternative (EC 2.7.8.7)
  rxn06023: CoA + apo-ACP <=> Adenosine 3-5-bisphosphate + ACP
Biotin carboxyl carrier protein of acetyl-CoA carboxylase
  rxn06672: ATP + H2CO3 + Holo-[carboxylase] <=> ADP + Phosphate + H+ + Carboxybiotin-carboxyl-carrier protein
Biotin carboxylase of acetyl-CoA carboxylase (EC 6.3.4.14)
  rxn06672: ATP + H2CO3 + Holo-[carboxylase] <=> ADP + Phosphate + H+ + Carboxybiotin-carboxyl-carrier protein
Acetyl-coenzyme A carboxyl transferase alpha chain (EC 6.4.1.2)
  rxn06673: Acetyl-CoA + Carboxybiotin-carboxyl-carrier protein <=> Malonyl-CoA + Holo-[carboxylase]
Acetyl-coenzyme A carboxyl transferase beta chain (EC 6.4.1.2)
  rxn06673: Acetyl-CoA + Carboxybiotin-carboxyl-carrier protein <=> Malonyl-CoA + Holo-[carboxylase]

These steps belong to the SEED subsystem Fatty Acid Biosynthesis FASII.
Class: Fatty Acids, Lipids, and Isoprenoids > Fatty acids